TF Binding: TF co-factor binding;TF Gene;Transactivation
Organism: Homo sapiens
Source: Lambert2018, tfcat annot

Members (3):
- CITED1, DTX1, RING1